ZNF91 (Homo sapiens): relations recorded in Comparative Toxicogenomics Database

ZNF91 is affected by 17beta-estradiol [PMID 12154049, 19167446, 21185374]; 2,2',4,4'-Tetrabromodiphenyl ether [PMID 19095052]; 2,3,7,8-tetrachlorodibenzodioxine [PMID 22574217, 29704546]; 4-hydroxynon-2-enal [PMID 12419474]; CH-223191 [PMID 29704546]; Resveratrol [PMID 12154049]; Selenium [PMID 17293063]; Vitamin E [PMID 19244175]; afimoxifene [PMID 12154049]; benzo[a]pyrene [PMID 27901495]; bisphenol A [PMID 31601247]; coumestrol [PMID 19167446]; doxorubicin [PMID 29803840]; ethyl methanesulfonate [PMID 23649840]; formaldehyde [PMID 20655997, 23649840]; fulvestrant [PMID 31601247]; hydrogen peroxide [PMID 12419474, 20044591]; isotretinoin [PMID 20436886]; methyl methanesulfonate [PMID 23649840]; nickel sulfate [PMID 18651567]; sodium arsenite [PMID 34032870]; tebuconazole [PMID 30458266]; tert-butyl hydroperoxide [PMID 12419474]; tibolone [PMID 22217510]; valproic acid [PMID 23179753].